Caption: Biosynthetic pathway of aporphine, morphinan alkaloids 6–9 and related compounds from (S)-reticuline (5). (A) Oxidative coupling of (S)-reticuline to forming aporphine alkaloids; (B) isomerization of (S)-reticuline (5) to (R)-reticuline (8); (C) Conversion of (R)-reticuline (8) into salutaridine and morphinan derivatives. E5-1,2-dehydroreticuline synthase; E6-1,2-dehydroreticuline reductase; E7 - salutaridine synthase
Paper: The Metabolome
of the Ocotea spp.:
From Biosynthetic Aspects to Bioactive Chemical Scaffolds by Integrating
the Genus Chemical Database (OcoteaDB). Albert Katchborian-Neto, et al. J Nat Prod. 2026 May 19;89(6). PMC13316992, F3
Pathway figure: Biosynthetic pathway of aporphine, morphinan alkaloids 6–9 and related compounds from (S)-reticuline (5)
